The Putative Holin (Pu-Hol) Family (TC 1.E.60)

Transporter Classification Database family. Class 1: Channels/Pores; subclass 1.E: Holins.

The Putative Holin (Pu-Hol) Family

The members of this small family include proteins of various small sizes and 1 or 2 TMSs. The resemble holins.